Choline biosynthesis: steps and enzymes across species

Class: Amine and polyamine biosynthesis. Curated in 1 organisms.

Sub-pathway: choline from choline sulfate
Step 1 of 1:
- Choline-sulfatase (EC 3.1.6.6), 1 protein: choline sulfate + H2O = choline + sulfate + H(+)
